MNXR192906: reaction in the MetaNetX namespace

Reaction: [ClbG aminomalonyltransferase]-aminomalonyl-L-serine + a holo-[L-seryl-carrier protein ClbE] = a [ClbG aminomalonyltransferase]-L-serine + aminomalonyl-[L-seryl-carrier protein ClbE]
Mass and charge balanced.

The same reaction in each source database:
- MetaCyc RXN-21151: aminomalonyl-[L-seryl-carrier protein ClbE] + a [ClbG aminomalonyltransferase]-L-serine => [ClbG aminomalonyltransferase]-aminomalonyl-L-serine + a holo-[L-seryl-carrier protein ClbE]
